EC 3.1.3.16: protein-serine/threonine phosphatase (BRENDA) (part 7 of 30)
Reaction: [a protein]-serine/threonine phosphate + H2O = [a protein]-serine/threonine + phosphate

Substrates and products (continued):
- phosphoproteins + H2O -> proteins + phosphate; further papers [Kramer 1987, Stone 1987a, Sun 1989, Stewart 1988, Cohen 1988, DeGuzman 1988, Polya 1988, Usui 1988, Waelkens 1987a, Stone 1987b, Green 1987, Merat 1987, Waelkens 1987b, Mieskes 1987, Orgad 1987, Tung 1985, Kanayama 1985, Shenolikar 1984, Hardie 1984, Seigelchifer 1984, Lin 1980, Tamura 1980a, Tamura 1980b, Mumby 1980, Imaoka 1978]
- phosphoproteins + H2O -> proteins + phosphate; further papers [Titanji 1977, Cohen 1978, Ingebritsen 1983a, Chernoff 1984, Begum 1991, Ingebritsen 1983b, Wollny 1984, Imaoka 1983, Damuni 1987b, King 1984, Li 1982, Ingebritsen 1983c, Honkanen 1991, Kamibayashi 1992, Barik 1993, Haddy 1994, Nishimura 1995, Szöör 1995, Yokoyama 1996, Brooks 1996, Marley 1996, Roberts 1997, Turowski 1997, Nagase 1997, Oh 1997]
- phosphoproteins + H2O -> proteins + phosphate; further papers [Sayed 1997, Hellstern 1997, Jolivet 1998, Mukhopadhyay 1999, Solow 1997, Klumpp 1998, Huang 1998, Hanlon 1998, Kutuzov 1998, Ganguly 1999, Dobson 1999, Murphy 1999, Choi 2008, Prickett 2007]
- phosphoproteins + H2O -> proteins + phosphate (comparison of amino acid sequence of substrates at phosphorylated sites); Bos taurus [Martin 1987]
- phosphoproteins + H2O -> proteins + phosphate (hydrolyzes phosphoseryl, phosphotyrosyl and phosphothreonyl substrates); Lambdavirus lambda [Zhou 1993]
- phosphoproteins + H2O -> proteins + phosphate (most of the substrates are phosphorylated by cAMP and cGMP dependent protein kinases, other substrates are phosphorylated by calmodulin dependent multiprotein kinase); Mammalia [Klee 1985]
- phosphopyruvate kinase + H2O -> pyruvate kinase + phosphate; Rattus norvegicus, Busycotypus canaliculatus [Titanji 1977, Brooks 1996]
- phosphorylase a + H2O -> ?; Homo sapiens [Xie 2006]
- phosphorylase a + H2O -> ? + phosphate; Mus musculus [Toole 2007]
- phosphorylase a + H2O -> phosphorylase b + phosphate; Bos taurus, Meleagris gallopavo, Oryctolagus cuniculus, Homo sapiens, Sus scrofa, Amylomyces rouxii, Neurospora crassa [Nakai 1973, Ballou 1986, Paris 1984, Takeda 1985, Pato 1985, Damuni 1987a, Usui 1988, Seigelchifer 1984, Imaoka 1978, Honkanen 1991, Szöör 1995]
- phosphorylase a + H2O <=> phosphorylase b + phosphate; Bos taurus [Nakai 1974]
- phosphorylated 3-hydroxy 3-methylglutaryl coenzyme A reductase + H2O -> 3-hydroxy 3-methylglutaryl coenzyme A reductase + phosphate; Rattus norvegicus [Hegardt 1986]
- phosphorylated 80S-ribosome + H2O -> 80S-ribosome + phosphate; Saccharomyces cerevisiae [Pilecki 2000]
- phosphorylated acetyl-CoA carboxylase + H2O -> acetyl-CoA carboxylase + phosphate (i.e. EC 6.4.1.2, phosphorylated); Rattus norvegicus [Witters 1986, Thampy 1986]
- phosphorylated AD P-Tau + H2O -> AD P-Tau + phosphate; Homo sapiens [Cheng 2001]
- phosphorylated Akt protein + H2O -> Akt protein + phosphate (product: the dephosphorylation leads to inhibition of Akt protein); Homo sapiens [Eichhorn 2009]
- phosphorylated Akt1 + H2O -> Akt1 + phosphate; Drosophila melanogaster [Vereshchagina 2008]
- phosphorylated alpha-casein + H2O -> alpha-casein + phosphate; Saccharomyces cerevisiae [Pilecki 2000]
- phosphorylated alpha-subunit of eukaryotic peptide initiation factor 2 + H2O -> alpha-subunit of eukaryotic peptide initiation factor + phosphate; Oryctolagus cuniculus [Kramer 1987]
- phosphorylated alpha-subunit of succinyl-CoA synthetase + H2O -> alpha-subunit of succinyl-CoA synthetase + phosphate (activity is lower than towards phosphorylated nucleoside-diphosphate kinase); Pseudomonas aeruginosa [Shankar 1995]
- phosphorylated androgen receptor + H2O -> androgen receptor + phosphate (product: the dephosphorylation leads to inhibition of androgen receptor); Homo sapiens [Eichhorn 2009]
- phosphorylated angiomotin + H2O -> angiomotin + phosphate; Mus musculus [Traweger 2008]
- phosphorylated AP-1/AP-2 + H2O -> AP-1/AP-2 + phosphate (product: the dephosphorylation leads to inhibition of AP-1/AP-2); Homo sapiens [Eichhorn 2009]
- phosphorylated APC protein + H2O -> APC protein + phosphate (product: the dephosphorylation leads to inhibition of APC protein); Homo sapiens [Eichhorn 2009]
- phosphorylated apoptosis signal-regulating kinase 1 + H2O -> apoptosis signal-regulating kinase 1 + phosphate (PGAM5 acts as a specific protein Ser/Thr phosphatase that activates apoptosis signal-regulating kinase 1 by dephosphorylation of inhibitory sites (phosphorylation of Thr-838), PGAM5 serves as a specialized activator of apoptosis signal-regulating kinase 1); Drosophila melanogaster, Caenorhabditis elegans [Takeda 2009]
- phosphorylated apoptosis signal-regulating kinase 1 + H2O -> apoptosis signal-regulating kinase 1 + phosphate (apoptosis signal-regulating kinase 1 is transiently activated by autophosphorylation at Thr845); Homo sapiens [Golden 2008b]
- phosphorylated ASK1 + H2O -> ASK1 + phosphate (ASK1 is inactivated by the isoform PP2Ceta); Homo sapiens [Lu 2008]
- phosphorylated ataxia telangiectasia and Rad3-related + H2O -> ataxia telangiectasia and Rad3-related + phosphate; Homo sapiens [Lu 2008]
- phosphorylated ataxia telangiectasia mutated kinase + H2O -> ataxia telangiectasia mutated kinase + phosphate; Homo sapiens [Golden 2008b, Lu 2008]
- phosphorylated ATM and Rad 3 related kinase + H2O -> ATM and Rad 3 related kinase + phosphate; Homo sapiens [Golden 2008b]
- phosphorylated ATM protein + H2O -> ATM protein + phosphate (product: the dephosphorylation leads to inhibition of ATM protein); Homo sapiens [Eichhorn 2009]
- phosphorylated atypical protein kinase C + H2O -> atypical protein kinase C + phosphate; Mus musculus [Traweger 2008]
- phosphorylated aurora A + H2O -> aurora A + phosphate; Mus musculus [Toyo-oka 2008]
- phosphorylated aurora A + H2O -> aurora A + phosphate (product: the dephosphorylation leads to inhibition of aurora A); Homo sapiens [Eichhorn 2009]
- phosphorylated axin + H2O -> axin + phosphate (product: the dephosphorylation leads to inhibition of axin); Homo sapiens [Eichhorn 2009]
- phosphorylated B-catenin + H2O -> B-catenin + phosphate (product: the dephosphorylation leads to activation of B-catenin); Homo sapiens [Eichhorn 2009]
- phosphorylated BAD protein + H2O -> BAD protein + phosphate (product: the dephosphorylation leads to activation of BAD protein); Homo sapiens [Eichhorn 2009]
- phosphorylated BAX protein + H2O -> BAX protein + phosphate (product: the dephosphorylation leads to activation of BAX protein); Homo sapiens [Eichhorn 2009]
- phosphorylated BCKDH complex + H2O -> BCKDH complex + phosphate (i.e. branched-chain alpha-keto acid dehydrogenase, phosphorylated); Bos taurus [Reed 1987, Damuni 1987a, Damuni 1987b]
- phosphorylated BCL-2 + H2O -> BCL-2 + phosphate (product: the dephosphorylation leads to inhibition of BCL-2); Homo sapiens [Eichhorn 2009]
- phosphorylated Bcl2 + H2O -> Bcl2 + phosphate (PP2A-mediated dephosphorylation of Bcl2 promotes its direct interaction with p53 as well as a conformational change in Bcl2, PP2A directly interacts with the BH4 domain of Bcl2 as a docking site to potentially bridge PP2A to Bcl2's flexible loop domain containing the target serine 70 phosphorylation site); Homo sapiens [Deng 2009a]
- phosphorylated beta-catenin + H2O -> beta-catenin + phosphate; Homo sapiens [Kasa 2013]
- phosphorylated brain proteins + H2O -> brain proteins + phosphate (e.g. DARPP-32, G-substrate, both phosphorylated at threonine, similar amino acid sequences and phosphorylation sites, protein K-F.); Oryctolagus cuniculus [Ballou 1986]
- phosphorylated c-Jun N-terminal kinase + H2O -> c-Jun N-terminal kinase + phosphate; Homo sapiens [Pulido 2008]
- phosphorylated c-MET + H2O -> c-MET + phosphate (product: the dephosphorylation leads to inhibition of c-MET); Homo sapiens [Eichhorn 2009]
- phosphorylated c-Myc + H2O -> c-Myc + phosphate (dephosphorylation of Ser62, PP2A binds to c-Myc via targeting by regulatory subunit B56alpha, overview); Homo sapiens [Arnold 2006]
- phosphorylated c-Myc + H2O -> c-Myc + phosphate (product: the dephosphorylation leads to inhibition of c-Myc); Homo sapiens [Eichhorn 2009]
- phosphorylated Ca2+/calmodulin-dependent protein kinase II + H2O -> Ca2+/calmodulin-dependent protein kinase II + phosphate (dephosphorylation of the autophosphorylated Thr286 leading to CaMKII inactivation in vitro, PPM1F interacts with multifunctional Ca2+/calmodulin-dependent protein kinase II involving multiple regions independently of the phosphatase activity, analysis overview); Homo sapiens [Harvey 2004]
- phosphorylated CaBP4 + H2O -> CaBP4 + phosphate; Mus musculus [Haeseleer 2013]
- phosphorylated calmodulin-like domain of protein kinase + H2O -> calmodulin-like domain of protein kinase + phosphate; Psophocarpus tetragonolobus [Ganguly 1999]
- phosphorylated calpain + H2O -> calpain + phosphate (product: the dephosphorylation leads to inhibition of calpain); Homo sapiens [Eichhorn 2009]
- phosphorylated CAM kinase IV + H2O -> CAM kinase IV + phosphate (product: the dephosphorylation leads to inhibition of CAM kinase IV); Homo sapiens [Eichhorn 2009]
- phosphorylated cAMP-dependent protein kinase + H2O -> cAMP-dependent protein kinase + phosphate (phosphorylated at Ser-95); Bos taurus [Blumenthal 1985]
- phosphorylated cAMP-dependent protein kinase + H2O -> cAMP-dependent protein kinase + phosphate (regulatory subunit); Oryctolagus cuniculus [Stewart 1988]
- phosphorylated carboxypeptidase D + H2O -> carboxypeptidase D + phosphate (product: the dephosphorylation leads to inhibition of carboxypeptidase D); Homo sapiens [Eichhorn 2009]
- phosphorylated CAS protein + H2O -> CAS protein + phosphate (product: the dephosphorylation leads to inhibition of CAS protein); Homo sapiens [Eichhorn 2009]
- phosphorylated casein (PKA) + H2O -> casein (PKA) + phosphate; Mus musculus, Rattus norvegicus, Bos taurus [Kloeker 2003]
- phosphorylated casein + H2O -> casein + phosphate; Saccharomyces cerevisiae, Rattus norvegicus, Solanum lycopersicum, Zea mays, Homo sapiens [Jeong 2003, de la Fuente van Bentem 2003, Dong 2001, Harvey 2004]
- phosphorylated Cav1.2 + H2O -> Cav1.2 + phosphate (PP2A dephosphorylates Cav1.2 at serine 1866); Mus musculus [Shi 2012]
- phosphorylated Cav1.2 + H2O -> Cav1.2 + phosphate (binding of PP2A to the L-type calcium channel Cav1.2 next to Ser1928, its main PKA site, is critical for Ser1928 dephosphorylation, interaction study, overview); Oryctolagus cuniculus [Hall 2006]
- phosphorylated Cav1.2 + H2O -> Cav1.2 + phosphate (product: the dephosphorylation leads to inhibition of Cav1.2); Homo sapiens [Eichhorn 2009]
- phosphorylated Cdc25c + H2O -> Cdc25c + phosphate (product: the dephosphorylation leads to inhibition of Cdc25c); Homo sapiens [Eichhorn 2009]
- phosphorylated Cdc6 protein + H2O -> Cdc6 protein + phosphate (product: the dephosphorylation leads to activation of Cdc6 protein); Homo sapiens [Eichhorn 2009]
- phosphorylated Cdk1 + H2O -> Cdk1 + phosphate; Mus musculus [Toyo-oka 2008]
- phosphorylated CFTRCXCR2 + H2O -> CFTRCXCR2 + phosphate (product: the dephosphorylation leads to inhibition of CFTRCXCR2); Homo sapiens [Eichhorn 2009]
- phosphorylated chemotaxis protein CheA + H2O -> chemotaxis protein CheA + phosphate (activity is lower than towards phosphorylated nucleoside-diphosphate kinase); Pseudomonas aeruginosa [Shankar 1995]
- phosphorylated Chk1 + H2O -> Chk1 + phosphate; Homo sapiens [Lu 2008]
- phosphorylated Chk1 protein + H2O -> Chk1 protein + phosphate (product: the dephosphorylation leads to inhibition of Chk1 protein); Homo sapiens [Eichhorn 2009]
- phosphorylated Chk2 + H2O -> Chk2 + phosphate; Homo sapiens [Lu 2008]
- phosphorylated Chk2 + H2O -> Chk2 + phosphate (product: the dephosphorylation leads to inhibition of Chk2); Homo sapiens [Eichhorn 2009]
- phosphorylated DARPP-32 + H2O -> DARP-32 + phosphate (product: the dephosphorylation leads to inhibition of DARP-32); Homo sapiens [Eichhorn 2009]
- phosphorylated deoxycytidine kinase + H2O -> deoxycytidine kinase + phosphate (protein phosphatase 2A negatively regulates deoxycytidine kinase activity via Ser-74 dephosphorylation); Homo sapiens [Amsailale 2014]
- phosphorylated DNA-dependent protein kinase + H2O -> DNA-dependent protein kinase + phosphate; Homo sapiens [Douglas 2001]
- phosphorylated DNA-protease K + H2O -> DNA-protease K + phosphate; Mus musculus [Traweger 2008]
- phosphorylated doublecortin + H2O -> doublecortin + phosphate; Mus musculus [Shmueli 2006]
- phosphorylated E-cadherin + H2O -> E-cadherin + phosphate (product: the dephosphorylation leads to activation of E-cadherin); Homo sapiens [Eichhorn 2009]
- phosphorylated ERK + H2O -> ERK + phosphate; Homo sapiens [Pulido 2008]
- phosphorylated ERK + H2O -> ERK + phosphate (binds heat shock transcription factor 4 in a complex with ERK, controlling transcription factor DNA binding); Homo sapiens [Pulido 2008]
- phosphorylated ERK protein + H2O -> ERK protein + phosphate (product: the dephosphorylation leads to inhibition of ERK protein); Homo sapiens [Eichhorn 2009]
- phosphorylated ERK-2 + H2O -> ERK-2 + phosphate; Homo sapiens [Pulido 2008]
- phosphorylated ERK-2 + H2O -> ERK-2 + phosphate (preferred substrate); Homo sapiens [Pulido 2008]
- phosphorylated ERK2 + H2O -> ERK2 + phosphate (dephosphorylation of the activation loop threonine of ERK); Rattus norvegicus [Van Kanegan 2005]
- phosphorylated ERK5 + H2O -> ERK5 + phosphate (dephosphorylation at Thr218 and Tyr220 residues, dephosphorylation site sequences, overview); Homo sapiens [Yamaguchi 2005]
- phosphorylated estrogen receptor A + H2O -> estrogen receptor A + phosphate (product: the dephosphorylation leads to inhibition of estrogen receptor A); Homo sapiens [Eichhorn 2009]
- phosphorylated extracellular-signal-regulated kinase + H2O -> extracellular-signal-regulated kinase + phosphate (PP2A is involved in the inactivation, but not the activation, of extracellular-signal-regulated kinase); Rattus norvegicus [Zhao 2008]
- phosphorylated glucocorticoid receptor-heat shock protein 90 + H2O -> glucocorticoid receptor-heat shock protein 90 + phosphate; Homo sapiens [Golden 2008b]

References:
[Nakai 1973] Nakai, C.; Thomas, J.A. Substrate specificity of glycogen synthase phosphatase from bovine heart: action on phosphorylase a and histone (1973), Biochem. Biophys. Res. Commun., 52, 530-536.
[Ballou 1986] Ballou, L.M.; Fischer, E.H. Phosphoprotein phosphatases (1986), The Enzymes, 3rd Ed. (Boyer, P. D. , ed.), 17, 311-361.
[Paris 1984] Paris, H.; Ganapathi, M.K.; Silberman, S.R.; Aylward, J.H.; Lee, E.Y.C. Isolation and characterization of a high molecular weight protein phosphatase from rabbit skeletal muscle (1984), J. Biol. Chem., 259, 7510-7518.
[Klee 1985] Klee, C.B.; Krinks, M.H.; Manalan, A.S.; Draetta, G.F.; Newton, D.L. Control of calcineurin protein phosphatase activity (1985), Adv. Protein Phosphatases, 1, 135-146.
[Blumenthal 1985] Blumenthal, D.K.; Chan, C.P.; Takio, K.; Gallis, B.; Hansen, R.S.; Krebs, E.G. Substrate specificity of calmodulin-dependent protein phosphatases (1985), Adv. Protein Phosphatases, 1, 163-174.
[Takeda 1985] Takeda, M.; Usui, H.; Imazu, M.; Imanoka, T.; Kinohara, N.; Tsukamoto, H.; Maeta, K. The interaction and function of subunits in protein phosphatase 2A from pig heart and human erythrocyte (1985), Adv. Protein Phosphatases, 1, 215-233.
[Pato 1985] Pato, M.D. Properties of the smooth muscle phosphatase from turkey gizzard (1985), Adv. Protein Phosphatases, 1, 367-382.
[Hegardt 1986] Hegardt, F.G. Regulation of rat liver HMG-CoA reductase by reductase kinase and the cytosolic and microsomal protein phosphatases (1986), Adv. Protein Phosphatases, 3, 1-30.
[Witters 1986] Witters, L.A. Protein kinases and phosphatases active on acetyl-CoA carboxylase (1986), Adv. Protein Phosphatases, 3, 201-224.
[Thampy 1986] Thampy, K.G.; Wakil, S.J. The role of protein phosphorylation in the regulation of acetyl-CoA carboxylase (1986), Adv. Protein Phosphatases, 3, 257-270.
[Reed 1987] Reed, L.J.; Damuni, Z. Mitochondrial protein phosphatases (1987), Adv. Protein Phosphatases, 4, 59-76.
[Damuni 1987a] Damuni, Z.; Reed, L.J. Purification and characterization of a divalent cation-independent, spermine-stimulated protein phosphatase from bovine kidney mitochondria (1987), J. Biol. Chem., 262, 5133-5138.
[Martin 1987] Martin, B.L.; Graves, D.J. The chemical mechanism of calcineurin: A model for phosphotyrosyl protein phosphatases (1987), Adv. Protein Phosphatases, 4, 95-125.
[Kramer 1987] Kramer, G.; Chen, S.C.; Wollny, E.; Hardesty, B. Characterization of a high molecular weight phosphatase from rabbit reticulocytes (1987), Adv. Protein Phosphatases, 4, 269-292.
[Stone 1987a] Stone, S.R.; Hofsteenge, J.; Hemmings, B.A. The primary structure of the catalytic subunit of phosphatase 2A as determined by molecular cloning: conservation of sequence between species and existence of isotypes (1987), Adv. Protein Phosphatases, 4, 375-389.
[Sun 1989] Sun, G.; Bailey, D.; Jones, M.W.; Markwell, J. Chloroplast thylakoid protein phosphatase is a membrane surface-associated activity (1989), Plant Physiol., 89, 238-243.
[Stewart 1988] Stewart, A.A.; Cohen, P. Protein phosphatase-2B from rabbit skeletal muscle: a Ca2+-dependent, calmodulin-stimulated enzyme (1988), Methods Enzymol., 159, 409-416.
[Cohen 1988] Cohen, P.; Alemany, S.; Hemmings, B.A.; Resink, T.J.; Stralfors, P.; Tung, H.Y.L. Protein phosphatase-1 and protein phosphatase-2A from rabbit skeletal muscle (1988), Methods Enzymol., 159, 390-408.
[DeGuzman 1988] DeGuzman, A.; Lee, E.Y.C. Preparation of low-molecular-weight forms of rabbit muscle protein phosphatase (1988), Methods Enzymol., 159, 356-368.
[Polya 1988] Polya, G.M.; Haritou, M. Purification and characterization of two wheat-embryo protein phosphatases (1988), Biochem. J., 251, 357-363.
[Usui 1988] Usui, H.; Imazu, M.; Maeta, K.; Tsukamoto, H.; Azuma, K.; Takeda, M. Three distinct forms of type 2A protein phosphatase in human erythrocyte cytosol (1988), J. Biol. Chem., 263, 3752-3761.
[Waelkens 1987a] Waelkens, E.; Goris, P.A.; Merlevede, W. The polycation-stimulated protein phosphatases: regulation and specificity (1987), Adv. Enzyme Regul., 26, 241-270.
[Stone 1987b] Stone, S.R.; Hofsteenge, J.; Hemmings, B.A. Molecular cloning of cDNAs encoding two isoforms of the catalytic subunit of protein phosphatase 2A (1987), Biochemistry, 26, 7215-7220.
[Green 1987] Green, D.D.; Yang, S.; Mumby, M.C. Molecular cloning and sequence analysis of the catalytic subunit of bovine type 2A protein phosphatase (1987), Proc. Natl. Acad. Sci. USA, 84, 4880-4884.
[Merat 1987] Merat, D.L.; Cheung, W.Y. Calmodulin-dependent protein phosphatase: isolation of subunits and reconstitution to holoenzyme (1987), Methods Enzymol., 139, 79-87.
[Waelkens 1987b] Waelkens, E.; Goris, J.; Merlevede, W Purification and properties of polycation-stimulated phosphorylase phosphatases from rabbit skeletal muscle (1987), J. Biol. Chem., 262, 1049-1059.
[Mieskes 1987] Mieskes, G.; S๖ling, H.D. Protein phosphatases of the guinea-pig parotid gland (1987), Eur. J. Biochem., 167, 377-382.
[Orgad 1987] Orgad, S.; Dudai, Y.; Cohen, P. The protein phosphatases of Drosophila melanogaster and their inhibitors (1987), Eur. J. Biochem., 164, 31-38.
[Tung 1985] Tung, H.Y.L.; Alemany, S.; Cohen, P. The protein phosphatases involved in cellular regulation. 2. Purification, subunit structure and properties of protein phosphatases-2A0, 2A1, and 2A2 from rabbit skeletal muscle (1985), Eur. J. Biochem., 148, 253-263.
[Kanayama 1985] Kanayama, K.; Wada, K.; Negami, A.; Yamamura, H.; Tanabe, T. Purification of protein phosphatase from hen oviduct (1985), FEBS Lett., 184, 78-81.
[Shenolikar 1984] Shenolikar, S.; Ingebritsen, T.S. Protein (serine and threonine) phosphate phosphatases (1984), Methods Enzymol., 107, 102-129.
[Hardie 1984] Hardie, D.G.; Cohen, P. Phosphoprotein phosphatases. Phosphoprotein phosphohydrolase, EC 3.1.3.16 (1984), Methods Enzym. Anal. , 3rd Ed. (Bergmeyer, H. U. , ed. ), 4, 120-126.
[Seigelchifer 1984] Seigelchifer, M.A.; Passeron, S. The separation and properties of two phosphoprotein phosphatases from the dimorphic fungus Mucor rouxii (1984), Arch. Biochem. Biophys., 229, 403-413.
[Lin 1980] Lin, P.P.C Phosphoprotein phosphatase of soybean hypocotyls. Purification, properties, and substrate specificities (1980), Plant Physiol., 66, 368-374.
[Tamura 1980a] Tamura, S.; Tsuiki, S. Purification and subunit structure of rat-liver phosphoprotein phosphatase, whose molecular weight is 260000 by gel filtration (phosphatase IB) (1980), Eur. J. Biochem., 111, 217-224.
[Tamura 1980b] Tamura, S.; Kikuchi, H.; Kikuchi, K.; Hiraga, A.; Tsuiki, S. Purification and subunit structure of a high-molecular-weight phosphoprotein phosphatase (phosphatase II) from rat liver (1980), Eur. J. Biochem., 104, 347-355.
[Mumby 1980] Mumby, M.; Traugh, J.A. Multiple forms of phosphoprotein phosphatase from rabbit reticulocytes (1980), Biochim. Biophys. Acta, 611, 342-350.
[Imaoka 1978] Imaoka, T.; Imazu, M.; Ishida, N.; Takeda, M. Comparison of two forms of pig heart phosphoprotein phosphatase (1978), Biochim. Biophys. Acta, 523, 109-120.
[Titanji 1977] Titanji, V.P.K. Purification and properties of a phosphoprotein phosphatase from rat liver (1977), Biochim. Biophys. Acta, 481, 140-151.
[Cohen 1978] Cohen, P. The role of cyclic-AMP-dependent protein kinase in the regulation of glycogen metabolism in mammalian skeletal muscle (1978), Curr. Top. Cell. Regul., 14, 117-196.
[Ingebritsen 1983a] Ingebritsen, T.S.; Cohen, P. Protein phosphatases: properties and role in cellular regulation (1983), Science, 221, 331-338.
[Chernoff 1984] Chernoff, J.; Seels, M.A.; Li, H.C. Characterization of phosphotyrosyl-protein phosphatase activity associated with calcineurin (1984), Biochem. Biophys. Res. Commun., 121, 141-148.
[Begum 1991] Begum, N.; Sussman, E.; Draznin, B. Differential effects of diabetes on adipocyte and liver phosphotyrosine and phosphosereine phosphatase activities (1991), Diabetes, 40, 1620-1629.
[Ingebritsen 1983b] Ingebritsen, T.S.; Stewart, A.A.; Cohen, P. The protein phosphatases involved in cellular regulation. 6. Measurement of type-1 and type-2 protein phosphatases in extracts of mammalian tissues. An assessment of their physiological roles (1983), Eur. J. Biochem., 132, 297-307.
[Wollny 1984] Wollny, E.; Watkins, K.; Kramer, G.; Hardesty, B. Purification to homogeneity and partial characterization of a 56,000-dalton protein phosphatase from rabbit reticulocytes (1984), J. Biol. Chem., 259, 2484-2492.
[Imaoka 1983] Imaoka, T.; Imazu, M.; Usui, H.; Kinohara, N.; Takeda, M. Resolution and reassociation of three distinct components from pig heart phosphoprotein phosphatase (1983), J. Biol. Chem., 258, 1526-1535.
[Damuni 1987b] Damuni, Z.; Reed, L.J. Purification and properties of the catalytic subunit of the branched-chain alpha-keto acid dehydrogenase phosphatase from bovine kidney mitochondria (1987), J. Biol. Chem., 262, 5129-5132.
[King 1984] King, M.M.; Huang, C.Y. The calmodulin-dependent activation and deactivation of the phosphoprotein phosphatase, calcineurin, and the effect of nucleotides, pyrophosphate, and divalent metal ions. Identification of calcineurin as a Zn and Fe metalloenzyme (1984), J. Biol. Chem., 259, 8847-8856.
[Li 1982] Li, H.C. Phosphoprotein phosphatases (1982), Curr. Top. Cell. Regul., 21, 129-174.
[Ingebritsen 1983c] Ingebritsen, T.S.; Foulkes, J.G.; Cohen, P. The protein phosphatases involved in cellular regulation 2. Glycogen metabolism (1983), Eur. J. Biochem., 132, 263-274.
[Honkanen 1991] Honkanen, R.E.; Zwiller, J.; Daily, S.L.; Khatra, B.S.; Dukelow, M.; Boynton, A.L. Identification, purification, and characterization of a novel serine/threonine protein phosphatase from bovine brain (1991), J. Biol. Chem., 266, 6614-6619.
[Kamibayashi 1992] Kamibayashi, C.; Lickteig, R.L.; Estes, R.; Walter, G.; Mumby, M.C. Expression of a subunit of protein phosphatase 2A and characterization of its interaction with the catalytic and regulatory subunits (1992), J. Biol. Chem., 267, 21864-21872.
[Zhou 1993] Zhou, S.; Clemens, J.C.; Hakes, D.J.; Barford, D.; Dixon, J.E. Expression, purification, crystallization, and biochemical characterization of a recombinant protein phosphatase (1993), J. Biol. Chem., 268, 17754-17761.
[Barik 1993] Barik, S. Expression and biochemical properties of a protein serine/threonine phosphatase encoded by bacteriophage lambda (1993), Proc. Natl. Acad. Sci. USA, 90, 10633-10637.
[Haddy 1994] Haddy, A.; Rusnak, F. Overexpression and characterization of a recombinant form of rat calcineurin A (1994), Biochem. Biophys. Res. Commun., 200, 1221-1229.
[Nishimura 1995] Nishimura, M.; Uyeda, K. Purification and characterization of a novel xylulose 5-phosphate-activated protein phosphatase catalyzing dephosphorylation of fructose-6-phosphate,2-kinase:fructose-2,6-bisphosphatase (1995), J. Biol. Chem., 270, 26341-26346.
[Szöör 1995] Szöör, B.; Feher, Z.; Bako, E.; Erdödi, F.; Szabo, G.; Gergely, P.; Dombradi, V. Isolation and characterization of the catalytic subunit of protein phosphatase 2A from Neurospora crassa (1995), Comp. Biochem. Physiol. B, 112, 515-522.
[Yokoyama 1996] Yokoyama, N.; Kobayashi, T.; Tamura, S.; Sugiya, H. Purification and characterization of protein phosphatase 2C in rat parotid acinar cells: two forms of Mg2+-avtivated histone phosphatase and phosphorylation by cAMP-dependent protein kinase (1996), Arch. Biochem. Biophys., 331, 1-8.
[Brooks 1996] Brooks, S.P.J.; Storey, K.B. Purification and characterization of a protein phosphatase that dephosphorylates pyruvate kinase in an anoxia tolerant animal (1996), Biochem. Mol. Biol. Int., 38, 1223-1234.
[Marley 1996] Marley, A.E.; Sullivan, J.E.; Carling, D.; Abbott, W.M.; Smith, G.J.; Taylor, I.W.F.; Carey, F.; Beri, R.K. Biochemical characterization and deletion analysis of recombinant human protein phosphatase 2C (1996), Biochem. J., 320, 801-806.
[Roberts 1997] Roberts, H.C.; Sternberg, J.M.; Chappell, L.H. Characterization of calcineurin from Hymenolepis microstoma and H. diminuta and its interaction with cyclosporin A (1997), Parasitology, 114, 279-283.
[Turowski 1997] Turowski, P.; Favre, B.; Campbell, K.S.; Lamb, N.J.C.; Hemmings, B.A. Modulation of the enzymatic properties of protein phosphatase 2A catalytic subunit by the recombinant 65-kDa regulatory subunit PR65alpha (1997), Eur. J. Biochem., 248, 200-208.
[Nagase 1997] Nagase, T.; Murakami, T.; Nozaki, H.; Inoue, R.; Nishito, Y.; Tanabe, O.; Usui, H.; Takeda, M. Tissue and subcellular distributions, and characterization of rat brain protein phosphatase 2A containing a 72-kDa delta/B subunit (1997), J. Biochem., 122, 178-187.
[Oh 1997] Oh, J.S.; Hwang, I.S.; Choi, M.U. Purification and characterization of protein phosphatase 2C from rat liver (1997), J. Biochem. Mol. Biol., 30, 222-228.
[Sayed 1997] Sayed, S.B.; Whitehouse, B.J.; Jones, P.M. Phosphoserine/threonine phosphatases in the rat adrenal cortex: a role in the control of steroidogenesis? (1997), J. Endocrinol., 154, 449-458.
[Hellstern 1997] Hellstern, S.; Dammann, H.; Husain, Q.; Mutzel, R. Overexpression, purification and characterization of Dictyostelium calcineurin A (1997), Res. Microbiol., 148, 335-343.
[Jolivet 1998] Jolivet, P.; Queiroz-Claret, C.; Bergeron, E.; Meunier, J.C. Characterization of an exocellular protein phosphatase with dual specificity from the yeast Yarrowia lipolytica (1998), Int. J. Biochem. Cell Biol., 30, 783-796.
[Mukhopadhyay 1999] Mukhopadhyay, S.; Kapatral, V.; Xu, W.; Chakrabarty, A.M. Characterization of a Hankๆs type serine/threonine kinase and serine/threonine phosphoprotein phosphatase in Pseudomonas aeruginosa (1999), J. Bacteriol., 181, 6615-6622.
[Solow 1997] Solow, B.; Young, J.C.; Kennelly, P.J. Gene cloning and expression and characterization of a toxin-sensitive protein phosphatase from the methanogenic archaeon Methanosarcina thermophila TM-1 (1997), J. Bacteriol., 179, 5072-5075.
[Klumpp 1998] Klumpp, S.; Selke, D.; Fischer, D.; Baumann, A.; Muller, F.; Thanos, S. Protein phosphatase type-2C isozymes present in vertebrate retinae: purification, characterization, and localization in photoreceptors (1998), J. Neurosci. Res., 51, 328-338.
[Huang 1998] Huang, X.; Honkanen, R.E. Molecular cloning, expression, and characterization of a novel human serine/threonine protein phosphatase PP7, that is homologous to Drosophila retinal degeneration C gene product (rdgC) (1998), J. Biol. Chem., 273, 1462-1468.
[Hanlon 1998] Hanlon, N.; Barford, D. Purification and crystallization of the CDL-associated protein phosphatase KAP expressed in Escherichia coli (1998), Protein Sci., 7, 508-511.
[Kutuzov 1998] Kutuzov, M.A.; Evans, D.E.; Andreeva, A.V. Expression and characterization of PP7, a novel plant protein Ser/Thr phosphatase distantly related to RdgC/PPEF and PP5 (1998), FEBS Lett., 440, 147-152.
[Ganguly 1999] Ganguly, S.; Singh, M. Purification and characterization of a protein phosphatase from winged bean (1999), Phytochemistry, 52, 239-246.
[Dobson 1999] Dobson, S.; May, T.; Berriman, M.; Del Vecchio, C.; Fairlamb, A.H.; Chakrabarti, D.; Barik, S. Characterization of protein Ser/Thr phosphatases of the malaria parasite, Plasmodium falciparum: inhibition of the parasitic calcineurin by cyclophilin-cyclosporin complex (1999), Mol. Biochem. Parasitol., 99, 167-181.
[Murphy 1999] Murphy, M.B.; Levi, S.K.; Egelhoff, T.T. Molecular characterization and immunolocalization of Dictyostelium discoideum protein phosphatase 2A (1999), FEBS Lett., 456, 7-12.
[Jeong 2003] Jeong, J.Y.; Johns, J.; Sinclair, C.; Park, J.M.; Rossie, S. Characterization of Saccharomyces cerevisiae protein Ser/Thr phosphatase T1 and comparison to its mammalian homolog PP5 (2003), BMC Cell Biol., 4, 3.
[Pilecki 2000] Pilecki, M.; Grzyb, A.; Zien, P.; Sekula, O.; Szyszka, R. Yeast protein phosphatase active with acidic ribosomal proteins (2000), J. Basic Microbiol., 40, 251-260.
[Nakai 1974] Nakai, C.; Thomas, J.A. Properties of a phosphoprotein phosphatase from bovine heart with activity on glycogen synthase, phosphorylase, and histone (1974), J. Biol. Chem., 249, 6459-6467.
[Douglas 2001] Douglas, P.; Moorhead, G.B.G.; Ye, R.; Lees-Miller, S.P. Protein phosphatases regulate DNA-dependent protein kinase activity (2001), J. Biol. Chem., 276, 18992-18998.
[Cheng 2001] Cheng, L.Y.; Wang, J.Z.; Gong, C.X.; Pei, J.J.; Zaidi, T.; Grundke-Iqbal, I.; Iqbal, K. Multiple forms of phosphatase from human brain: isolation and partial characterization of affi-gel blue nonbinding phosphatase activities (2001), Neurochem. Res., 26, 425-438.
[de la Fuente van Bentem 2003] de la Fuente van Bentem, S.; Vossen, J.H.; Vermeer, J.E.; de Vroomen, M.J.; Gadella, T.W., Jr.; Haring, M.A.; Cornelissen, B.J. The subcellular localization of plant protein phosphatase 5 isoforms is determined by alternative splicing (2003), Plant Physiol., 133, 702-712.
[Dong 2001] Dong, L.; Ermolova, N.V.; Chollet, R. Partial purification and biochemical characterization of a heteromeric protein phosphatase 2A holoenzyme from maize (Zea mays L.) leaves that dephosphorylates C4 phosophoenolpyruvate carboxylase (2001), Planta, 213, 379-389.
[Kloeker 2003] Kloeker, S.; Reed, R.; McConnell, J.L.; Chang, D.; Tran, K.; Westphal, R.S.; Law, B.K.; Colbran, R.J.; Kamoun, M.; Campbell, K.S.; Wadzinski, B.E. Parallel purification of three catalytic subunits of the protein serine/threonine phosphatase 2A family (PP2A(C), PP4(C), and PP6(C)) and analysis of the interaction of PP2A(C) with alpha4 protein (2003), Protein Expr. Purif., 31, 19-33.
[Shankar 1995] Shankar, S.; Kavanaugh-Black, A.; Kamath, S.; Chakrabarty, A.M. Characterization of a phosphoprotein phosphatase for the phosphorylated form of nucleoside-diphosphate kinase from Pseudomonas aeruginosa (1995), J. Biol. Chem., 270, 28246-28250.
[Yamaguchi 2005] Yamaguchi, H.; Minopoli, G.; Demidov, O.N.; Chatterjee, D.K.; Anderson, C.W.; Durell, S.R.; Appella, E. Substrate specificity of the human protein phosphatase 2Cdelta, Wip1 (2005), Biochemistry, 44, 5285-5294.
[Hall 2006] Hall, D.D.; Feekes, J.A.; Arachchige Don, A.S.; Shi, M.; Hamid, J.; Chen, L.; Strack, S.; Zamponi, G.W.; Horne, M.C.; Hell, J.W. Binding of protein phosphatase 2A to the L-type calcium channel Cav1.2 next to Ser1928, its main PKA site, is critical for Ser1928 dephosphorylation (2006), Biochemistry, 45, 3448-3459.
[Harvey 2004] Harvey, B.P.; Banga, S.S.; Ozer, H.L. Regulation of the multifunctional Ca2+/calmodulin-dependent protein kinase II by the PP2C phosphatase PPM1F in fibroblasts (2004), J. Biol. Chem., 279, 24889-24898.
[Van Kanegan 2005] Van Kanegan, M.J.; Adams, D.G.; Wadzinski, B.E.; Strack, S. Distinct protein phosphatase 2A heterotrimers modulate growth factor signaling to extracellular signal-regulated kinases and Akt (2005), J. Biol. Chem., 280, 36029-36036.
[Arnold 2006] Arnold, H.K.; Sears, R.C. Protein phosphatase 2A regulatory subunit B56alpha associates with c-myc and negatively regulates c-myc accumulation (2006), Mol. Cell. Biol., 26, 2832-2844.
[Xie 2006] Xie, X.J.; Xue, C.Z.; Huang, W.; Yu, D.Y.; Wei, Q. The beta12-beta13 loop is a key regulatory element for the activity and properties of the catalytic domain of protein phosphatase 1 and 2B (2006), Biol. Chem., 387, 1461-1467.
[Toole 2007] Toole, B.J.; Cohen, P.T. The skeletal muscle-specific glycogen-targeted protein phosphatase 1 plays a major role in the regulation of glycogen metabolism by adrenaline in vivo (2007), Cell. Signal., 19, 1044-1055.
[Choi 2008] Choi, Y.E.; Shim, W.B. Functional characterization of Fusarium verticillioides CPP1, a gene encoding a putative protein phosphatase 2A catalytic subunit (2008), Microbiology, 154, 326-336.
[Prickett 2007] Prickett, T.D.; Brautigan, D.L. Cytokine activation of p38 mitogen-activated protein kinase and apoptosis is opposed by alpha-4 targeting of protein phosphatase 2A for site-specific dephosphorylation of MEK3 (2007), Mol. Cell. Biol., 27, 4217-4227.
[Shmueli 2006] Shmueli, A.; Gdalyahu, A.; Sapoznik, S.; Sapir, T.; Tsukada, M.; Reiner, O. Site-specific dephosphorylation of doublecortin (DCX) by protein phosphatase 1 (PP1) (2006), Mol. Cell. Neurosci., 32, 15-26.
[Eichhorn 2009] Eichhorn, P.J.; Creyghton, M.P.; Bernards, R. Protein phosphatase 2A regulatory subunits and cancer (2009), Biochim. Biophys. Acta, 1795, 1-15.
[Deng 2009a] Deng, X.; Gao, F.; May, W.S. Protein phosphatase 2A inactivates Bcl2s antiapoptotic function by dephosphorylation and up-regulation of Bcl2-p53 binding (2009), Blood, 113, 422-428.
[Golden 2008b] Golden, T.; Swingle, M.; Honkanen, R.E. The role of serine/threonine protein phosphatase type 5 (PP5) in the regulation of stress-induced signaling networks and cancer (2008), Cancer Metastasis Rev., 27, 169-178.
[Lu 2008] Lu, G.; Wang, Y. Functional diversity of mammalian type 2C protein phosphatase isoforms: new tales from an old family (2008), Clin. Exp. Pharmacol. Physiol., 35, 107-112.
[Pulido 2008] Pulido, R.; Hooft van Huijsduijnen, R. Protein tyrosine phosphatases: dual-specificity phosphatases in health and disease (2008), FEBS J., 275, 848-866.
[Toyo-oka 2008] Toyo-oka, K.; Mori, D.; Yano, Y.; Shiota, M.; Iwao, H.; Goto, H.; Inagaki, M.; Hiraiwa, N.; Muramatsu, M.; Wynshaw-Boris, A.; Yoshiki, A.; Hirotsune, S. Protein phosphatase 4 catalytic subunit regulates Cdk1 activity and microtubule organization via NDEL1 dephosphorylation (2008), J. Cell Biol., 180, 1133-1147.
[Vereshchagina 2008] Vereshchagina, N.; Ramel, M.C.; Bitoun, E.; Wilson, C. The protein phosphatase PP2A-B subunit Widerborst is a negative regulator of cytoplasmic activated Akt and lipid metabolism in Drosophila (2008), J. Cell Sci., 121, 3383-3392.
[Zhao 2008] Zhao, J.; Wu, H.W.; Chen, Y.J.; Tian, H.P.; Li, L.X.; Han, X.; Guo, J. Protein phosphatase 2A-negative regulation of the protective signaling pathway of Ca2+/CaM-dependent ERK activation in cerebral ischemia (2008), J. Neurosci. Res., 86, 2733-2745.
[Traweger 2008] Traweger, A.; Wiggin, G.; Taylor, L.; Tate, S.A.; Metalnikov, P.; Pawson, T. Protein phosphatase 1 regulates the phosphorylation state of the polarity scaffold Par-3 (2008), Proc. Natl. Acad. Sci. USA, 105, 10402-10407.
[Takeda 2009] Takeda, K.; Komuro, Y.; Hayakawa, T.; Oguchi, H.; Ishida, Y.; Murakami, S.; Noguchi, T.; Kinoshita, H.; Sekine, Y.; Iemura, S.; Natsume, T.; Ichijo, H. Mitochondrial phosphoglycerate mutase 5 uses alternate catalytic activity as a protein serine/threonine phosphatase to activate ASK1 (2009), Proc. Natl. Acad. Sci. USA, 106, 12301-12305.
[Shi 2012] Shi, J.; Gu, P.; Zhu, Z.; Liu, J.; Chen, Z.; Sun, X.; Chen, W.; Gao, X.; Zhang, Z. Protein phosphatase 2A effectively modulates basal L-type Ca2+ current by dephosphorylating Cav1.2 at serine 1866 in mouse cardiac myocytes (2012), Biochem. Biophys. Res. Commun., 418, 792-798.
[Amsailale 2014] Amsailale, R.; Beyaert, M.; Smal, C.; Janssens, V.; Van Den Neste, E.; Bontemps, F. Protein phosphatase 2A regulates deoxycytidine kinase activity via Ser-74 dephosphorylation (2014), FEBS Lett., 588, 727-732.
[Haeseleer 2013] Haeseleer, F.; Sokal, I.; Gregory, F.D.; Lee, A. Protein phosphatase 2A dephosphorylates CaBP4 and regulates CaBP4 function (2013), Invest. Ophthalmol. Vis. Sci., 54, 1214-1226.
[Kasa 2013] Kasa, A.; Czikora, I.; Verin, A.D.; Gergely, P.; Csortos, C. Protein phosphatase 2A activity is required for functional adherent junctions in endothelial cells (2013), Microvasc. Res., 89, 86-94.